suberin monomers biosynthesis (part 2 of 2)

Organisms with evidence: Arabidopsis thaliana, Solanum tuberosum
Source: PlantCyc 17.0

Reaction steps (part 2 of 2):
8. feruloyl-CoA + tyramine <=> H+ + N-feruloyltyramine + coenzyme A (EC 2.3.1.110; TYRAMINE-N-FERULOYLTRANSFERASE-RXN)
   enzyme: tyramine N-hydroxycinnamoyltransferase [Nicotiana tabacum], gene not recorded; activated by ethanol; evidence: PMID 9288939. Note: A tobacco THT was purified from cell culture. The enzyme showed highest specificity for feruloyl-CoA, followed by sinapoyl-CoA (66%), cinnamoyl-CoA (22%), and courmaroyl-CoA (8%). Caffeoyl-CoA is a poor substrate. Its activity was not affected by Ca2+ or Mg2+, but was increased two-fold by addition of ethanol.
   enzyme: tyramine N-hydroxycinnamoyltransferase [Papaver somniferum], gene not recorded; inhibited by copper sulfate, Zn2+; evidence: PMID 10467029. Note: An opium poppy THT was purified. The enzyme showed highest specificity for feruloyl-CoA, followed by cinnamoyl-CoA (41%), sinapoyl-CoA (32%), and courmaroyl-CoA (22%). Caffeoyl-CoA is a poor substrate. Its activity was not affected by Ca2+, Mg2+ or Mn2+, which agrees with that of reported tobacco THT and the recombinant potato THT, but disagrees with the native potato THT. The poppy enzyme activity is not affected by ethanol either, disagrees with that of the tobacco enzyme.
   enzyme: feruloyl-CoA:tyramine N-(hydroxycinnamoyl)transferase [Solanum tuberosum], gene not recorded (protein tyramine hydroxycinnamoyltransferase); activated by Mg2+, Mn2+, Ca2+, Cu2+; inhibited by Zn2+, Fe2+; evidence: PMID 12228382. Note: A native potato THT was partially purified. It showed the highest enzyme specificity towards cinnamoyl-CoA, followed by feruloyl-CoA (46%) and coumaroyl-CoA (32%). Both caffeoyl-CoA and sinapoyl-CoA gave about 10% specificity compared to cinnamoyl-CoA.
   enzyme: tyramine N-hydroxycinnamoyltransferase [Solanum tuberosum], encoded by THT; evidence: PMID 9933628, 12228382. Note: In potato, THT is encoded by a multigene family. The highest level of gene expression is in roots. Using cultured potato cells, it was shown that THT expression was induced by elicitor treatment. A recombinant potato THT was purified. In contrast to the tobacco and opium poppy THTs, the potato THT is the only one among the three that has a specific activity towards caffeoyl-CoA. The highest enzyme specificity (Vmax/Km) was with cinnamoyl-CoA, followed by feruloyl-CoA (47%) and caffeoyl-CoA (20%). Enzyme activities towards coumaroyl-CoA and sinapoyl-CoA were also detected to some extent. Besides tyramine, octopamine is also a good hydroxycinnamoyl-CoA acceptor. Some enzyme properties of the native THT were not found with the recombinant THT. The recombinant THT was not stimulated by Ca2+ or Mg2+. The optimum pH of the recombinant THT is between 9 and 10, whereas the native THT has a pH optimum between 6.5 and 6.8.
   follows step 5
9. oleoyl-CoA + H2O => H+ + oleate + coenzyme A (EC 3.1.2.2; RXN-9666)
   enzyme: cytochrome P450 fatty acid omega-hydroxylase [Petunia x hybrida], encoded by CYP86A22; evidence: PMID 19940120. Note: A cDNA clone was isolated from developing stigmas of Petunia x hybrida. The cloned sequence showed the characteristic motifs of cytochrome P450 genes, including the heme binding and oxygen activating motifs. The gene named CYP86A22 shared sequence identity with plant fatty acid ω-hydroxylases. Organ specific expression studies showed that transcripts accumulate in developing stigmas. The enzyme catalyzes the conversion of linoleoyl-CoA to linoleate. The study also demonstrated that CYP86A22 derived ω-fatty acids are precursors to the triacylglyceride and diacylglyceride estolides.
   enzyme: acyl-CoA thioesterase [Arabidopsis thaliana], gene not recorded; evidence: PMID 14660652. Note: The recombinant Arabidopsis acyl-CoA thioesterase (encoded by ACH2) hydrolyzes both medium and long chain fatty acyl-CoAs. It has highest activity towards long chain fatty acyl-CoAs. Maximum rates were found with palmitoleoyl-CoA. The enzyme is insensitive to feedback inhibition by free coenzyme A. The ACH2 gene is highly expressed in mature tissues rather than in germinating seedlings where fatty acid beta-oxidation predominantly occurs. It indicates the role of the Arabidopsis ACH2, unlike what was suggested for the animal and yeast homologs, is not linked to fatty acid oxidation.
   enzyme: oleoyl-CoA thioesterase [Arabidopsis thaliana], gene not recorded; evidence: PMID 14660652. Note: The recombinant Arabidopsis acyl-CoA thioesterase (encoded by ACH2) hydrolyzes both medium and long chain fatty acyl-CoAs. It has highest activity towards long chain fatty acyl-CoAs. Maximum rates were found with palmitoleoyl-CoA. The enzyme is insensitive to feedback inhibition by free coenzyme A. The ACH2 gene is highly expressed in mature tissues rather than in germinating seedlings where fatty acid beta-oxidation predominantly occurs. It indicates the role of the Arabidopsis ACH2, unlike what was suggested for the animal and yeast homologs, is not linked to fatty acid oxidation.
10. oleate + dioxygen + a reduced [NADPH-hemoprotein reductase] => 18-hydroxyoleate + an oxidized [NADPH-hemoprotein reductase] + H2O (EC 1.14.14.80; RXN-16400)
   enzyme: oleate ω-hydroxylase [Arabidopsis thaliana], encoded by CYP704B1 (AT1G69500); evidence: PMID 19700560. Note: The cDNA of CYP704B1 was expressed in yeast cells. The enzyme activity was demonstrated in an in vitro enzyme assay, where palmitate was transformed to 16-hydroxypalmitate. In addition to palmitate, CYP704B1 also acted on oleate, linoleate, α-linolenate and 9,10-epoxystearate. Laurate was a poor substrate. Phenolics such as cinnamate, p-coumarate, ferulate, sinapate and p-coumaroyl shikimate were not metabolized. CYP704B1 had an anther-specific expression pattern and is highly coexpressed with CYP703A2, an in-chain fatty acid hydroxylase also involved in exine biosynthesis. CYP704B1 mutant plants have impaired pollen walls that lack a normal exine layer.
   enzyme: oleate ω-hydroxylase [Oryza sativa], encoded by CYP704B2; evidence: PMID 20086189. Note: CYP704B2 is a p450 monoxygenase that is involved in cutin biosynthesis. Plants with mutations in CYP704B2 are male sterile with defects in pollen exine development and almost completely lack cutin monomers on their anthers. Enzymatic assays with CYP704B2 expressed in yeast demonstrate that this protein catalyzes the ω-hydroxylation of several fatty acids including palmitate, oleate, linoleate, and α-linolenate. It did not show any activity against two other potential cutin monomer precursors laurate and 9,10-epoxystearate in this assay.. Further analyses using cyp704B2 plant extracts and the yeast-expressed enzyme demonstrated that palmitate is most likely to be the endogenous substrate of this enzyme. Fatty acyl-CoAs could also act as substrates of this enzyme, but that activity could not be assayed in the yeast experimental set-up. It was also impossible to determine whether this enzyme contributes to sporopollenin precursors biosynthesis, but it may play a role in that important process as well. CYP704B2 transcripts appear to be expressed in microspores and the tapetal cell layer of anthers, consistent with the cyp704B2 mutant phenotype and with the proposed role of this protein in anther cutin biosynthesis. Interestingly, putative orthologs of this gene in other plant species appear to be expressed in reproductive organs and might share similar biological and biochemical functions from bryophytes to flowering plants.
11. 18-hydroxyoleate + NADP+ => 18-oxo-oleate + NADPH + H+ (EC 1.1.1; RXN-16416)
   no enzyme is linked to this step in the database
12. 18-oxo-oleate + NADP+ + H2O => α,ω-9Z-octadecenedioate + NADPH + 2 H+ (EC 1.2.1; RXN-16417)
   no enzyme is linked to this step in the database
13. α,ω-9Z-octadecenedioate + coenzyme A + ATP => ω-carboxy-(9Z)-octadec-9-enoyl-CoA + pyrophosphate + AMP (EC 6.2.1.3; RXN-16418)
   no enzyme is linked to this step in the database
14. docosanoyl-CoA + a reduced [NADPH-hemoprotein reductase] + dioxygen => 22-hydroxy-docosanoyl-CoA + an oxidized [NADPH-hemoprotein reductase] + H2O (EC 1.14.14; RXN-12155)
   enzyme: very long chain fatty acid ω-hydroxylase [Arabidopsis thaliana], encoded by CYP86B1 (AT5G23190); located in endoplasmic reticulum; evidence: PMID 19525321. Note: The Arabidopsis CYP86B1 is highly expressed in roots. Comparing to the wild type, the mutant plants had a different root and seed coat aliphatic polyester composition in which C22- and C24-hydroxyacids and their corresponding dicarboxylates were strongly reduced. It indicated that CYP86B1 encodes a very long chain fatty acid ω-hydroxylase, which prefers the C22 and C24 substrates. This substrate specificity differs from the only other fatty acid ω-hydroxylase known to be involved in suberin biosynthesis in Arabidopsis, CYP86A1. The in vivo substrate, i.e. free fatty acid, CoA ester, or fatty acid bound to glycerol, of CYP86B1 is unknown. No enzyme activity and kinetic characterization data is available.
15. 22-hydroxy-docosanoyl-CoA + NADP+ => 22-oxo-docosanoyl-CoA + NADPH + H+ (EC 1.1.1; RXN-12156)
   no enzyme is linked to this step in the database
16. 22-oxo-docosanoyl-CoA + NADP+ + H2O => 22-carboxy-docosanoyl-CoA + NADPH + 2 H+ (EC 1.2.1; RXN-12157)
   no enzyme is linked to this step in the database
17. 22-carboxy-docosanoyl-CoA + sn-glycerol 3-phosphate => coenzyme A + 2-C22:0-DCA-LPA (EC 2.3.1.198; RXN-13734)
   no enzyme is linked to this step in the database
18. palmitoyl-CoA + H2O => H+ + palmitate + coenzyme A (EC 3.1.2.2; PALMITOYL-COA-HYDROLASE-RXN)
   enzyme: acyl-CoA thioesterase [Arabidopsis thaliana], gene not recorded; evidence: PMID 14660652. Note: The recombinant Arabidopsis acyl-CoA thioesterase (encoded by ACH2) hydrolyzes both medium and long chain fatty acyl-CoAs. It has highest activity towards long chain fatty acyl-CoAs. Maximum rates were found with palmitoleoyl-CoA. The enzyme is insensitive to feedback inhibition by free coenzyme A. The ACH2 gene is highly expressed in mature tissues rather than in germinating seedlings where fatty acid beta-oxidation predominantly occurs. It indicates the role of the Arabidopsis ACH2, unlike what was suggested for the animal and yeast homologs, is not linked to fatty acid oxidation.
   enzyme: palmitoyl-CoA thioesterase [Arabidopsis thaliana], gene not recorded; evidence: PMID 14660652. Note: The recombinant Arabidopsis acyl-CoA thioesterase (encoded by ACH2) hydrolyzes both medium and long chain fatty acyl-CoAs. It has highest activity towards long chain fatty acyl-CoAs. Maximum rates were found with palmitoleoyl-CoA. The enzyme is insensitive to feedback inhibition by free coenzyme A. The ACH2 gene is highly expressed in mature tissues rather than in germinating seedlings where fatty acid beta-oxidation predominantly occurs. It indicates the role of the Arabidopsis ACH2, unlike what was suggested for the animal and yeast homologs, is not linked to fatty acid oxidation.
19. palmitate + dioxygen + a reduced [NADPH-hemoprotein reductase] => 16-hydroxypalmitate + an oxidized [NADPH-hemoprotein reductase] + H2O (EC 1.14.14.80; RXN-16398)
   enzyme: palmitate ω-hydroxylase [Arabidopsis thaliana], encoded by CYP704B1 (AT1G69500); evidence: PMID 19700560. Note: The cDNA of CYP704B1 was expressed in yeast cells. The enzyme activity was demonstrated in an in vitro enzyme assay, where palmitate was transformed to 16-hydroxypalmitate. In addition to palmitate, CYP704B1 also acted on oleate, linoleate, α-linolenate and 9,10-epoxystearate. Laurate was a poor substrate. Phenolics such as cinnamate, p-coumarate, ferulate, sinapate and p-coumaroyl shikimate were not metabolized. CYP704B1 had an anther-specific expression pattern and is highly coexpressed with CYP703A2, an in-chain fatty acid hydroxylase also involved in exine biosynthesis. CYP704B1 mutant plants have impaired pollen walls that lack a normal exine layer.
   enzyme: palmitate ω-hydroxylase [Oryza sativa], encoded by CYP704B2; evidence: PMID 20086189. Note: CYP704B2 is a p450 monoxygenase that is involved in cutin biosynthesis. Plants with mutations in CYP704B2 are male sterile with defects in pollen exine development and almost completely lack cutin monomers on their anthers. Enzymatic assays with CYP704B2 expressed in yeast demonstrate that this protein catalyzes the ω-hydroxylation of several fatty acids including palmitate, oleate, linoleate, and α-linolenate. It did not show any activity against two other potential cutin monomer precursors laurate and 9,10-epoxystearate in this assay.. Further analyses using cyp704B2 plant extracts and the yeast-expressed enzyme demonstrated that palmitate is most likely to be the endogenous substrate of this enzyme. Fatty acyl-CoAs could also act as substrates of this enzyme, but that activity could not be assayed in the yeast experimental set-up. It was also impossible to determine whether this enzyme contributes to sporopollenin precursors biosynthesis, but it may play a role in that important process as well. CYP704B2 transcripts appear to be expressed in microspores and the tapetal cell layer of anthers, consistent with the cyp704B2 mutant phenotype and with the proposed role of this protein in anther cutin biosynthesis. Interestingly, putative orthologs of this gene in other plant species appear to be expressed in reproductive organs and might share similar biological and biochemical functions from bryophytes to flowering plants.
20. 16-hydroxypalmitate + coenzyme A + ATP => 16-hydroxypalmitoyl-CoA + pyrophosphate + AMP (EC 6.2.1.3; RXN-16389)
   no enzyme is linked to this step in the database

Genes (24): PAL1, ATC4H, REF8, G-27147, G-10750, COMT1, AT4G26220, OMT1, COMT2, 4CL1, 4CL3, 4CL2, CNL, ROMT-15, CCoAOMT1, CAMT_MEDSA, CCoAOMT, AT1G67990, Lus10019841.g, THT, CYP86A22, CYP704B1, CYP704B2, CYP86B1
